8-Oxo-dGMP (cpd21207) in ModelSEED biochemistry

formula C10H12N5O8P, charge -2, mass 363.0; SMILES Nc1nc2c([nH]c(=O)n2[C@H]2C[C@H](O)[C@@H](COP(=O)([O-])[O-])O2)c(=O)[nH]1; InChIKey AQIVLFLYHYFRKU-VPENINKCSA-L

Synonyms: 2'-Deoxy-7,8-dihydro-8-oxo-5'-guanylate; 2'-deoxy-7,8-dihydro-8-oxo-guanosine 5'-phosphate; 2'-deoxy-8-oxo-5'-O-phosphonato-7,8-dihydroguanosine; 7,8-dihydro-8-oxo-2'-dGMP; 8-Hydroxydeoxyguanosine 5'-monophosphate; 8-oxo-7,8-dihydro-2'-dGMP; 8-oxo-7,8-dihydro-2'-deoxyguanosine 5'-monophosphate; 8-oxo-deoxyguanosine-monophosphate

KEGG C19968; MetaCyc CPD-12365; ChEBI 63224

Formed in:
- H2O + 8-Oxo-dGTP => PPi + 8-Oxo-dGMP (rxn16673, EC 3.6.1.55)
- H2O + 8-Oxo-dGDP => Phosphate + 8-Oxo-dGMP (rxn16716, EC 3.6.1.58)
- H2O + 8-oxo-7,8-dihydro-2'-dGTP => PPi + 8-Oxo-dGMP (rxn21779, EC 3.6.1.55)
- 2 H2O + 8-oxo-7,8-dihydro-2'-dGTP => 2 Phosphate + H+ + 8-Oxo-dGMP (rxn46196)
- 2 H2O + 8-Oxo-dGTP => 2 Phosphate + H+ + 8-Oxo-dGMP (rxn55761)